deoxynivalenol biosynthesis (MetaCyc pathway; reactions matched in BKMS-react)

1. calonectrin + reduced [NADPH-hemoprotein reductase] + dioxygen = 7,8-dihydroxycalonectrin + oxidized [NADPH-hemoprotein reductase] + H2O
   enzyme:  (EC 1.14.14)
   note: natural substrates, generic, protein
   ids: MetaCyc RXN-17043
2. 7,8-dihydroxycalonectrin = 3,15-acetyldeoxynivalenol
   enzyme: no enzyme assigned
   note: natural substrates
   ids: MetaCyc RXN-17044
3. 3,15-acetyldeoxynivalenol + H2O = 3-acetyldeoxynivalenol + acetate + H+
   enzyme:  (EC 3.1.1)
   note: natural substrates
   ids: MetaCyc RXN-17045
4. 3,15-acetyldeoxynivalenol + H2O = 15-acetyldeoxynivalenol + acetate + H+
   enzyme:  (EC 3.1.1)
   note: natural substrates
   ids: MetaCyc RXN-17046
5. 3-acetyldeoxynivalenol + H2O = deoxynivalenol + acetate + H+
   enzyme:  (EC 3.1.1)
   note: natural substrates
   ids: MetaCyc RXN-17047
6. 15-acetyldeoxynivalenol + H2O = deoxynivalenol + acetate + H+
   enzyme:  (EC 3.1.1)
   note: natural substrates
   ids: MetaCyc RXN-17048
Gene names in square brackets are Swiss-Prot proteins with that EC number.